Interaction mapping of overlapping proteome changes in astrocytes treated with GBM a -stem and b -diff EVs
Extracellular Vesicles Released by Glioblastoma Cells Stimulate Normal Astrocytes to Acquire a Tumor-Supportive Phenotype Via p53 and MYC Signaling Pathways. S. Hallal, et al. Mol Neurobiol. 2019;56(6):4566-4581. PMC6505517, F4

Interaction mapping of overlapping proteome changes in astrocytes treated with GBM a -stem and b -diff EVs. Genes corresponding to differentially abundant proteins were mapped using Ingenuity Pathway Analysis. Proteins with significantly higher or lower levels in astrocytes have red and green symbols, respectively. Networks are annotated with significantly associated biological and canonical pathways (see legends for symbols and p values). IPA generated networks converged on significant upstream regulator molecules with predicted activations (orange) or inhibition (blue)

Automatic matches of the figure's words to Homo sapiens gene names (unchecked): RPL13A, MAP4, RPS17, IGF2BP2, RPSA, HADHB, LRPPRC, PSAP, MYCN, FN1, APRT, PRDX2, TP53, XPO1, PRDX6, SERBP1, IMMT, MYC, TCP1, FLNA, RPS25, PRDX1, APP, YWHAE, IKBIP, FUS, RICTOR, TGFB1, KRAS, SKP1, PARK7, SLC3A2, P4HA2, VCP, NFE2L2, PRPS1, LMAN1, CALR, HSD17B4, ERP29, LMNB2, MIR122, STT3A, KRT1, KRT10, PDAP1, STRAP, EGFR, PAH, TPM3, CTNND1, NUCB1, ARPC4, ERBB2, TPM1, CFL2, SURF4, OAT, RPL10, PSMC4, PDLIM4, MSN, UPF1, EFTUD2, CALD1, CTSB, CDK6, CDK4, ACTN1, ARCN1, PFDN2, GBE1, MYL9, TALDO1, COX6B1, NME1, P4HB
